# IRAK1 (interleukin 1 receptor associated kinase 1)

Organism: Homo sapiens
Source: CollecTRI2
Regulator class: candidate transcription cofactor
Content: signed links from curated resources and from text mining of abstracts (ExTRI2); counts in brackets are statements of an increase or a decrease

Activated targets (75):
- IL4 (interleukin 4): ExTRI2; PMID 36990276
- MAPK8 (mitogen-activated protein kinase 8): ExTRI2 (2 up, 0 down); PMID 22759955, 9625767
- VCAM1 (vascular cell adhesion molecule 1): ExTRI2 (2 up, 0 down); PMID 28824448, 12105209
- IL33 (interleukin 33): ExTRI2; PMID 31435003
- MMP13 (matrix metallopeptidase 13): ExTRI2 (3 up, 0 down); PMID 21730072, 17905570
- NFAT5 (nuclear factor of activated T cells 5): ExTRI2; PMID 22496647
- IL13 (interleukin 13): ExTRI2; PMID 36990276
- IKBKE (inhibitor of nuclear factor kappa B kinase subunit epsilon): ExTRI2; PMID 23396947
- MMP9 (matrix metallopeptidase 9): ExTRI2 (3 up, 1 down); PMID 30856602, 33566449, 28844021
- TAB2 (TGF-beta activated kinase 1 (MAP3K7) binding protein 2): ExTRI2; PMID 11518704
- RAC1 (Rac family small GTPase 1): ExTRI2; PMID 19850916
- PTGS2 (prostaglandin-endoperoxide synthase 2): ExTRI2 (4 up, 2 down); PMID 22759955, 32238461, 18691762, 12902324, 28844021, 25633180
- MAPK14 (mitogen-activated protein kinase 14): ExTRI2 (2 up, 0 down); PMID 11134332
- CDK1 (cyclin dependent kinase 1): ExTRI2; PMID 28980703
- MCM2 (minichromosome maintenance complex component 2): ExTRI2; PMID 28980703
- DEFB4B (defensin beta 4B): ExTRI2 (2 up, 0 down); PMID 18578886
- LDLR (low density lipoprotein receptor): ExTRI2; PMID 34954030
- TNF (tumor necrosis factor): ExTRI2 (13 up, 0 down); PMID 21537341, 31214180, 26673132, 31222667, 18405325, 19025640, 34896653, 18759964 and 7 more
- MUC5AC (mucin 5AC, oligomeric mucus/gel-forming): ExTRI2; PMID 15485666
- IL1B (interleukin 1 beta): ExTRI2 (11 up, 2 down); PMID 33203828, 32176411, 26673132, 24792928, 21804018, 26320741, 31222667, 35837195 and 5 more
- NOX1 (NADPH oxidase 1): ExTRI2 (3 up, 0 down); PMID 19850916
- DEFB4A (defensin beta 4A): ExTRI2; PMID 37228294
- TBX21 (T-box transcription factor 21): ExTRI2; PMID 26561545
- CXCL8 (C-X-C motif chemokine ligand 8): ExTRI2 (13 up, 2 down); PMID 23055935, 11461907, 11521063, 30928973, 30558829, 24872416, 11254583, 33230450 and 4 more
- S100A9 (S100 calcium binding protein A9): ExTRI2; PMID 33402387
- CDC45 (cell division cycle 45): ExTRI2; PMID 28980703
- IL15 (interleukin 15): ExTRI2 (2 up, 0 down); PMID 18583567
- IRAK3 (interleukin 1 receptor associated kinase 3): ExTRI2 (3 up, 0 down); PMID 22928050, 28120642
- ICAM1 (intercellular adhesion molecule 1): ExTRI2 (2 up, 2 down); PMID 28824448, 30558829, 15466250, 28844021
- SRA1 (steroid receptor RNA activator 1): ExTRI2; PMID 36552771
- PIK3R1 (phosphoinositide-3-kinase regulatory subunit 1): ExTRI2; PMID 12874320
- IFNB1 (interferon beta 1): ExTRI2 (5 up, 1 down); PMID 31214180, 17273999, 27503209, 23396947, 23918981
- CD40 (CD40 molecule): ExTRI2; PMID 23244216
- MUL1 (mitochondrial E3 ubiquitin protein ligase 1): ExTRI2; PMID 19264966
- HAMP (hepcidin antimicrobial peptide): ExTRI2; PMID 29217822
- LCN2 (lipocalin 2): ExTRI2 (2 up, 1 down); PMID 22514649, 30856602
- IL17A (interleukin 17A): ExTRI2 (5 up, 0 down); PMID 19380824, 31413135, 29611775, 36990276
- AKT1 (AKT serine/threonine kinase 1): ExTRI2 (2 up, 0 down); PMID 12874320, 12516562
- GPX3 (glutathione peroxidase 3): ExTRI2; PMID 19850916
- CEBPD (CCAAT enhancer binding protein delta): ExTRI2; PMID 21357541
- NLRP3 (NLR family pyrin domain containing 3): ExTRI2; PMID 35837195
- RELA (RELA proto-oncogene, NF-kB subunit): ExTRI2; PMID 31330207
- AKR1B10 (aldo-keto reductase family 1 member B10): ExTRI2 (5 up, 1 down); PMID 34140644, 29483095, 37717980
- IFNL1 (interferon lambda 1): ExTRI2; PMID 27503209
- MAP3K7 (mitogen-activated protein kinase kinase kinase 7): ExTRI2 (4 up, 2 down); PMID 11518704, 11259596, 23396947, 22851693, 16260493
- PGLYRP2 (peptidoglycan recognition protein 2): ExTRI2; PMID 29914927
- TLR3 (toll like receptor 3): ExTRI2; PMID 21498625
- CCL2 (C-C motif chemokine ligand 2): ExTRI2 (2 up, 0 down); PMID 31222667, 35837195, 28486961
- PSMD10 (proteasome 26S subunit, non-ATPase 10): ExTRI2 (3 up, 0 down); PMID 34140644
- MAPK1 (mitogen-activated protein kinase 1): ExTRI2 (4 up, 0 down); PMID 31241993, 10823834, 22759955
- CXCL11 (C-X-C motif chemokine ligand 11): ExTRI2; PMID 19166933
- MCL1 (MCL1 apoptosis regulator, BCL2 family member): ExTRI2; PMID 25642772
- FGF2 (fibroblast growth factor 2): ExTRI2; PMID 22323467
- CCL20 (C-C motif chemokine ligand 20): ExTRI2 (2 up, 0 down); PMID 19166933
- CCL5 (C-C motif chemokine ligand 5): ExTRI2 (3 up, 0 down); PMID 24872416, 19166933
- MMP2 (matrix metallopeptidase 2): ExTRI2 (2 up, 0 down); PMID 33566449
- CXCL9 (C-X-C motif chemokine ligand 9): ExTRI2; PMID 19166933
- APC (APC regulator of Wnt signaling pathway): ExTRI2 (2 up, 0 down); PMID 34896653
- IRF7 (interferon regulatory factor 7): ExTRI2 (3 up, 1 down); PMID 15767370, 23396947, 16737960
- IL23R (interleukin 23 receptor): ExTRI2 (2 up, 0 down); PMID 29611775, 26561545
- IL18 (interleukin 18): ExTRI2; PMID 35837195
- NFKBIZ (NFKB inhibitor zeta): ExTRI2 (2 up, 0 down); PMID 22059479
- TAB1 (TGF-beta activated kinase 1 (MAP3K7) binding protein 1): ExTRI2; PMID 11518704
- PELI1 (pellino E3 ubiquitin protein ligase 1): ExTRI2 (3 up, 0 down); PMID 22007846, 34931135
- IL10 (interleukin 10): ExTRI2 (8 up, 1 down); PMID 15465816, 24706909, 23856940, 18405325, 32161170
- IFNG (interferon gamma): ExTRI2 (3 up, 0 down); PMID 10190904, 34896653, 10395695
- TGFB1 (transforming growth factor beta 1): ExTRI2; PMID 16690986
- IFNA1 (interferon alpha 1): ExTRI2; PMID 27503209
- IL6 (interleukin 6): ExTRI2 (11 up, 5 down); PMID 21537341, 32176411, 20619458, 33072559, 31222667, 24567333, 9625767, 23856940 and 7 more
- CAT (catalase): ExTRI2; PMID 19850916
- ADAMTS4 (ADAM metallopeptidase with thrombospondin type 1 motif 4): ExTRI2 (2 up, 0 down); PMID 19342688
- CXCL10 (C-X-C motif chemokine ligand 10): ExTRI2 (5 up, 0 down); PMID 27503209
- IRF6 (interferon regulatory factor 6): ExTRI2; PMID 24872416
- RORC (RAR related orphan receptor C): ExTRI2; PMID 19380824
- CCND1 (cyclin D1): ExTRI2; PMID 33072559

Repressed targets (37):
- ABCA1 (ATP binding cassette subfamily A member 1): ExTRI2 (0 up, 8 down); PMID 26512959, 19752193, 27270491, 23117655
- ABCG1 (ATP binding cassette subfamily G member 1): ExTRI2 (1 up, 3 down); PMID 31638178, 27270491, 23117655
- ADIPOQ (adiponectin, C1Q and collagen domain containing): ExTRI2 (0 up, 3 down); PMID 31565650
- BCL2 (BCL2 apoptosis regulator): ExTRI2 (1 up, 1 down); PMID 27845876
- CCL24 (C-C motif chemokine ligand 24): ExTRI2; PMID 29393212
- CD274 (CD274 molecule): ExTRI2; PMID 35669566
- CD86 (CD86 molecule): ExTRI2 (2 up, 2 down); PMID 17287217, 16107720, 32317924
- FOXP1 (forkhead box P1): ExTRI2 (0 up, 2 down); PMID 30831269
- FOXP3 (forkhead box P3): ExTRI2; PMID 19380824
- HRAS (HRas proto-oncogene, GTPase): ExTRI2; PMID 37515982
- IGKV1-27 (immunoglobulin kappa variable 1-27): ExTRI2; PMID 21220427
- IKBKB (inhibitor of nuclear factor kappa B kinase subunit beta): ExTRI2; PMID 23396947
- IL1A (interleukin 1 alpha): ExTRI2 (1 up, 1 down); PMID 28844021, 12654926
- IL2 (interleukin 2): ExTRI2 (4 up, 2 down); PMID 10446393, 26498252
- IL27 (interleukin 27): ExTRI2 (1 up, 4 down); PMID 30143585
- IL33R (interleukin 33 receptor): ExTRI2; PMID 29393212
- IRAK2 (interleukin 1 receptor associated kinase 2): ExTRI2; PMID 20937840
- IRF3 (interferon regulatory factor 3): ExTRI2; PMID 23396947
- ISYNA1 (inositol-3-phosphate synthase 1): ExTRI2; PMID 32317924
- KRAS (KRas proto-oncogene, GTPase): ExTRI2; PMID 37515982
- MAL (mal, T cell differentiation protein (MAL blood group)): ExTRI2; PMID 20400509
- MMP1 (matrix metallopeptidase 1): ExTRI2; PMID 36246974
- MPO (myeloperoxidase): ExTRI2 (1 up, 1 down); PMID 28120642
- NFATC1 (nuclear factor of activated T cells 1): ExTRI2; PMID 18691762
- NFATC2 (nuclear factor of activated T cells 2): ExTRI2; PMID 19752193
- NFATC4 (nuclear factor of activated T cells 4): ExTRI2; PMID 18691762
- NPHS1 (NPHS1 adhesion molecule, nephrin): ExTRI2; PMID 30361091
- NRAS (NRAS proto-oncogene, GTPase): ExTRI2; PMID 37515982
- PPARA (peroxisome proliferator activated receptor alpha): ExTRI2; PMID 19850916
- PPARGC1A (PPARG coactivator 1 alpha): ExTRI2; PMID 19850916
- PTEN (phosphatase and tensin homolog): ExTRI2; PMID 25559563
- RARA (retinoic acid receptor alpha): ExTRI2 (0 up, 3 down); PMID 19752193, 23117655
- SCARB1 (scavenger receptor class B member 1): ExTRI2 (0 up, 2 down); PMID 23117655
- SMAD6 (SMAD family member 6): ExTRI2; PMID 21295571
- STAT1 (signal transducer and activator of transcription 1): ExTRI2; PMID 30143585
- STAT2 (signal transducer and activator of transcription 2): ExTRI2; PMID 30143585
- TRAF6 (TNF receptor associated factor 6): ExTRI2 (1 up, 4 down); PMID 11518704, 22033459, 20206621

Targets with no sign in the literature, given a positive sign by the database's default rules (13):
- IL1R1 (interleukin 1 receptor type 1): ExTRI2; PMID 12751790, 15905496
- IL32 (interleukin 32): ExTRI2; PMID 20430472
- IRAK4 (interleukin 1 receptor associated kinase 4): ExTRI2; PMID 17141195
- IRF1 (interferon regulatory factor 1): ExTRI2; PMID 30143585
- IRF9 (interferon regulatory factor 9): ExTRI2; PMID 30143585
- IRS1 (insulin receptor substrate 1): ExTRI2; PMID 15849359
- MAP2K7 (mitogen-activated protein kinase kinase 7): ExTRI2; PMID 31279225
- MYD88 (MYD88 innate immune signal transduction adaptor): ExTRI2; PMID 20400509
- NFKBIA (NFKB inhibitor alpha): ExTRI2; PMID 18276832, 30149133
- PELI2 (pellino E3 ubiquitin protein ligase family member 2): ExTRI2; PMID 12860405, 32738922
- TLR4 (toll like receptor 4): ExTRI2; PMID 12691617
- TOLLIP (toll interacting protein): ExTRI2; PMID 11751856
- VASP (vasodilator stimulated phosphoprotein): ExTRI2; PMID 24857403, 20044140
